Enzyme: coniferyl-alcohol dehydrogenase
EC 1.1.1.194
Class: Oxidoreductases > Acting on the CH-OH group of donors > With NAD+ or NADP+ as acceptor
Systematic name: coniferyl-alcohol:NADP+ oxidoreductase
Also called: CAD (ambiguous)

Reaction:
coniferyl alcohol + NADP+ = coniferyl aldehyde + NADPH + H+

Reactions in KEGG:
Coniferyl alcohol + NADP+ <=> Coniferyl aldehyde + NADPH + H+ (R02593)

Substrates:
coniferyl alcohol; NADP+

Products:
coniferyl aldehyde; NADPH; H+

Comment:
Specific for coniferyl alcohol; does not act on cinnamyl alcohol, 4-coumaryl alcohol or sinapyl alcohol.

History:
EC 1.1.1.194 created 1984

References:
Mansell RL et al. Multiple forms and specificity of coniferyl alcohol dehydrogenase from cambial regions of higher plants. Phytochemistry 15:1849-1853 (1976)
Wyrambik D and Grisebach H. Purification and properties of isoenzymes of cinnamyl-alcohol dehydrogenase from soybean-cell-suspension cultures. Eur J Biochem 59:9-15 (1975) PMID:1250
